OptFlux repository model AraGEM: Ascorbate and alderate metabolism
Organism: Arabidopsis thaliana
1 reaction.

reaction | equation | compartment | EC | gene rule | PMID
non enzymatic reaction | 2 Monodehydroascorbate_c ⇌ Ascorbate_c + L-Dehydroascorbate_c | cytosol | - | - | -